Carnitine O-acetyltransferase in Komagataella pastoris
Subsystem of Irani2015 - Genome-scale metabolic model of P.pastoris N-glycosylation (BioModels BIOMD0000001096), a genome-scale metabolic model of Komagataella pastoris. It holds 2 reactions and 3 genes.

- Acetyl-CoA_C23H38N7O17P3S + Carnitine_C7H16NO3 ⇌ CoA_C21H36N7O16P3S + O-Acetylcarnitine_C9H17NO4 in the mitochondrion. Acetyl-CoA:carnitine O-acetyltransferase, encoded by (PAS_chr1-4_0074) or (PAS_chr3_0761).
- Acetyl-CoA_C23H38N7O17P3S + Carnitine_C7H16NO3 ⇌ CoA_C21H36N7O16P3S + O-Acetylcarnitine_C9H17NO4 in the peroxisome. Acetyl-CoA:carnitine O-acetyltransferase, encoded by PAS_chr3_0069.